25/26-hydroxycholesterol 7alpha-hydroxylase
Rhea reaction RHEA:19041

Enzyme classification: EC 1.14.14.29, 25/26-hydroxycholesterol 7alpha-hydroxylase
Equation: (25R)-cholest-5-ene-3beta,26-diol + reduced [NADPH--hemoprotein reductase] + O2 = (25R)-cholest-5-en-3beta,7alpha,26-triol + oxidized [NADPH--hemoprotein reductase] + H2O + H(+)
Left side:
- (25R)-cholest-5-ene-3beta,26-diol [(25R)-cholest-5-ene-3β,26-diol]: CHEBI:76591; formula C27H46O2, charge 0; SMILES C[C@@H](CO)CCC[C@@H](C)[C@H]1CC[C@H]2[C@@H]3CC=C4C[C@@H](O)CC[C@]4(C)[C@H]3CC[C@]12C
- reduced [NADPH--hemoprotein reductase]: GENERIC:11964; reactive part FMNH2 (CHEBI:57618)
- O2 [dioxygen]: CHEBI:15379; formula O2, charge 0; SMILES O=O
Right side:
- (25R)-cholest-5-en-3beta,7alpha,26-triol [(25R)-7α,26-dihydroxycholesterol]: CHEBI:76592; formula C27H46O3, charge 0; SMILES C[C@@H](CO)CCC[C@@H](C)[C@H]1CC[C@H]2[C@@H]3[C@H](O)C=C4C[C@@H](O)CC[C@]4(C)[C@H]3CC[C@]12C
- oxidized [NADPH--hemoprotein reductase]: GENERIC:11965; reactive part FMN (CHEBI:58210)
- H2O [water]: CHEBI:15377; formula H2O, charge 0; SMILES O
- H(+) [hydron]: CHEBI:15378; formula H, charge 1; SMILES [H+]
Reaction SMILES (left to right): [H][C@@]12C/C=C3/C[C@@H](O)CC[C@]3(C)[C@@]1([H])CC[C@@]1(C)[C@@]2([H])CC[C@]1([H])[C@H](C)CCC[C@@H](C)CO.CC1=C(C)C=C2C(=C1)NC1=C(NC(=O)NC1=O)N2C[C@H](O)[C@H](O)[C@H](O)COP(=O)([O-])[O-].O=O>>[H][C@]12CC[C@@]3(C)[C@@]([H])(CC[C@]3([H])[C@H](C)CCC[C@@H](C)CO)[C@]1([H])[C@H](O)/C=C1/C[C@@H](O)CC[C@@]12C.CC1=C(C)C=C2C(=C1)/N=C1/C(=O)[N-]C(=O)N=C1N2C[C@H](O)[C@H](O)[C@H](O)COP(=O)([O-])[O-].[H]O[H].[H+]
Status: approved, chemically balanced.
Gene Ontology function: GO:0033783 25-hydroxycholesterol 7-alpha-hydroxylase activity
Cross-references: MetaCyc RXN-7981; KEGG R07372

Enzymes curated in Swiss-Prot (3 proteins, 3 organisms):
- Homo sapiens (Human): CYP7B1, Cytochrome P450 7B1 (O75881; physiological direction left-to-right; experimental; PMID:10588945)
- Mus musculus (Mouse): Cyp7b1, Cytochrome P450 7B1 (Q60991; physiological direction left-to-right; experimental; PMID:10748047, PMID:11067870, PMID:9295351)
- Rattus norvegicus (Rat): Cyp7b1, 25-hydroxycholesterol 7-alpha-hydroxylase (Q63688; experimental; PMID:12759897)

Literature: PMID:10588945, PMID:10748047, PMID:7925343, PMID:12543708, PMID:24491228, PMID:9295351, PMID:12759897
